N-Hydroxy-L-tyrosine + Oxygen + NADPH + H+ <=> (Z)-4-Hydroxyphenylacetaldehyde oxime + CO2 + NADP+ + 2 H2O
KEGG reaction R06585

Equation:
N-Hydroxy-L-tyrosine + Oxygen + NADPH + H+ <=> (Z)-4-Hydroxyphenylacetaldehyde oxime + CO2 + NADP+ + 2 H2O

Orthologs:
  tyrosine N-monooxygenase (CYP79A1, K13027)

Comment:
  two-step reaction (see R04460+R07190)
